Pathway figure: Signaling pathways directly and indirectly linked to RhoA/ROCK-mediated activation of GSK3B and the positive feedback loop between AB deposition and GSK3B activation
Paper: RhoA/ROCK/GSK3β Signaling: A Keystone in Understanding Alzheimer’s Disease. Milan M. Medd, et al. Curr Issues Mol Biol. 2025 Feb;47(2). PMC11854763, F2
Automatic matches of the figure's words to Homo sapiens gene names (unchecked): LRP6, APP, RHOA, ROCK1, ROCK2, SRC, BACE1, PTEN

Caption: Signaling pathways directly and indirectly linked to RhoA/ROCK-mediated activation of GSK3β and the positive feedback loop between Aβ deposition and GSK3β activation. (1) ROCK phosphorylates and activates PTEN, a phosphatase that inhibits the PI3K/AKT signaling pathway. PTEN dephosphorylates PIP3 into PIP2, preventing the activation of PKB (AKT). PKB inhibits GSK3β by Ser9 phosphorylation. The inhibition of PKB by RhoA/ROCK activates GSK3β; (2) Aβ ligation of p75NTR activates RhoA by Tyr42 phosphorylation. Activated RhoA/ROCK phosphorylates and activates Src at the Tyr416 residue. Activated Src phosphorylates and activates GSK3β at the Tyr216 residue, subsequently activating IKK. IKK phosphorylates IκB at Ser32/36, marking it for proteasomal degradation and impeding NF-κB inhibition. NF-κB increases BACE-1 expression, which increases the activity of amyloidogenic processing of APP into Aβ. Newly processed Aβ oligomers bind to p75NTR and complete the positive feedback cycle; (3) Aβ binds to the extracellular domains of FZD and LRP6, preventing Wnt ligand interactions with the LRP6/FZD complex and the successive inhibition of GSK3β. It is noteworthy that GSK3β is capable of phosphorylating PS1 and the Ser353 and 357 residues. However, the exact effect on Aβ processing is unclear; (4) overactivation of GSK3β induces AD pathogenesis such as Aβ deposition, tau hyperphosphorylation, neurotic plaque formation, and cognitive decline
